biphenyl 2,3-dioxygenase subunit beta
KEGG ortholog K15750
Symbol: bphAb, bphA2, bphE
EC: 1.14.12.18

## Reactions catalysed
- 4-Chlorobiphenyl + Oxygen + NADH + H+ <=> cis-2,3-Dihydro-2,3-dihydroxy-4'-chlorobiphenyl + NAD+ (R05261)
- 4-Chlorobiphenyl + Oxygen + NADPH + H+ <=> cis-2,3-Dihydro-2,3-dihydroxy-4'-chlorobiphenyl + NADP+ (R05262)
- Biphenyl + Oxygen + NADH + H+ <=> cis-2,3-Dihydro-2,3-dihydroxybiphenyl + NAD+ (R05263)
- Biphenyl + Oxygen + NADPH + H+ <=> cis-2,3-Dihydro-2,3-dihydroxybiphenyl + NADP+ (R05264)
- 1,1-Dichloro-2,2-bis(4-chlorophenyl)ethylene + NADH + H+ + Oxygen <=> cis-3-[2,2-Dichloro-1-(4-chlorophenyl)vinyl]-6-chlorocyclohexa-3,5-diene-1,2-diol + NAD+ (R05475)

## Pathways
- Dioxin degradation (map00621)
- Metabolic pathways (map01100)
- Microbial metabolism in diverse environments (map01120)
- Degradation of aromatic compounds (map01220)

## Modules
- Biphenyl degradation, biphenyl => 2-oxopent-4-enoate + benzoate (M00543)

## Functional classification
- Enzymes > 1. Oxidoreductases > 1.14  Acting on paired donors, with incorporation or reduction of molecular oxygen > 1.14.12  With NADH or NADPH as one donor, and incorporation of two atoms of oxygen into the other donor > 1.14.12.18  biphenyl 2,3-dioxygenase
- Dioxygenases [br01602.html] > Dioxygenases in aromatic ring cleavage

## Cross-references
- GO: 0018687

## References
- Haddock JD and Gibson DT. Purification and characterization of the oxygenase component of biphenyl 2,3-dioxygenase from Pseudomonas sp. strain LB400. J Bacteriol 177:5834-9 (1995) PMID:7592331
- Vezina J et al. Family shuffling of soil DNA to change the regiospecificity of Burkholderia xenovorans LB400 biphenyl dioxygenase. J Bacteriol 189:779-88 (2007) doi:10.1128/JB.01267-06
